DCT deficiency
KEGG variant 1638v1, Homo sapiens
Type: Loss of function
Gene: DCT  L-dopachrome tautomerase isoform 1 precursor

[Variations]
mutations; OmimVar: 191275

[Networks]
Dopamine and serotonin metabolism (nt06028)

[Diseases]
Oculocutaneous albinism (H00168)

[References]
Pennamen P et al. Dopachrome tautomerase variants in patients with oculocutaneous albinism. Genet Med 23:479-487 (2021) doi:10.1038/s41436-020-00997-8
